Alternate Carbon and Nitrogen source, Amines and Polyamines Metabolism in Escherichia coli str. K-12 substr. W3110
Subsystem of iEC1372_W3110, a genome-scale metabolic model of Escherichia coli str. K-12 substr. W3110. It holds 1 reaction and 1 gene.
The model file names no subsystems; reactions are grouped by the subsystem or pathway that their identifiers have in BiGG, VMH, KEGG or MetaCyc, so a group may be only a fragment of its pathway.

- Betaine aldehyde + H2O + NADP+ => Glycine betaine + 2 H+ + NADPH in the cytosol. Betaine-aldehyde dehydrogenase (EC 1.2.1.8), encoded by Y7U_RS01615.